Plasmalogen Synthesis
Source: PathBank, through Pathway Commons. Organism: Homo sapiens.
Genes (5): AGPAT1, AGPS, CEPT1, GNPAT, PLPP1
Small molecules (12): 1-alkyl-2-acylglycerol; 1-octadecylglycerone 3-phosphate; 1-stearoylglycerone 3-phosphate; CDP-ethanolamine; Coenzyme A; LPA(18:0e/0:0); arachidonoyl-CoA; cytidine 5'-monophosphate; dihydroxyacetone phosphate; icosanoyl-CoA; octadecan-1-ol; octadecanoic acid
These relations were computed from reaction records, so a cited paper may support only one of the underlying steps.

Relations between its molecules:
AGPAT1 catalyses a step that precedes the step catalysed by PLPP1.
PLPP1 catalyses a step that precedes the step catalysed by CEPT1 [PMID 10191259].
Each of LPA(18:0e/0:0), arachidonoyl-CoA is consumed under control of AGPAT1.
Each of 1-alkyl-2-acylglycerol, CDP-ethanolamine is consumed under control of CEPT1.
Each of icosanoyl-CoA, dihydroxyacetone phosphate, octadecan-1-ol, 1-stearoylglycerone 3-phosphate is consumed under control of AGPS, GNPAT.
Each of LPA(18:0e/0:0), arachidonoyl-CoA is used to produce Coenzyme A.
Each of 1-alkyl-2-acylglycerol, CDP-ethanolamine is used to produce cytidine 5'-monophosphate.
Each of icosanoyl-CoA, dihydroxyacetone phosphate is used to produce 1-stearoylglycerone 3-phosphate, Coenzyme A.
Each of octadecan-1-ol, 1-stearoylglycerone 3-phosphate is used to produce 1-octadecylglycerone 3-phosphate, octadecanoic acid.
AGPAT1 controls production of Coenzyme A.
Each of AGPS, GNPAT controls production of 1-octadecylglycerone 3-phosphate, 1-stearoylglycerone 3-phosphate, Coenzyme A, octadecanoic acid.
CEPT1 controls production of cytidine 5'-monophosphate.
PLPP1 controls production of 1-alkyl-2-acylglycerol.
LPA(18:0e/0:0) reacts with arachidonoyl-CoA.
1-alkyl-2-acylglycerol reacts with CDP-ethanolamine.
icosanoyl-CoA reacts with dihydroxyacetone phosphate.
octadecan-1-ol reacts with 1-stearoylglycerone 3-phosphate.
Found in complexes with one another: AGPS, GNPAT [PMID 10215861].